MNXR170538: reaction in the MetaNetX namespace

Reaction: 2 (3R)-hydroxydecanoyl-[ACP] (MNXM1091249) + H2O (WATER) = 2 holo-[ACP] (MNXM1091285) + (3R)-3-[(3R)-3-hydroxydecanoyloxy]decanoate (MNXM745699)
Not balanced or not checked.
Compounds:
- (3R)-hydroxydecanoyl-[ACP] (MNXM1091249; rheaG:9638)
- H2O (WATER; mnx:WATER), H2O, charge 0, SMILES [H]O[H]
- holo-[ACP] (MNXM1091285; rheaG:9685)
- (3R)-3-[(3R)-3-hydroxydecanoyloxy]decanoate (MNXM745699; chebi:139104), C20H37O5, charge -1, SMILES CCCCCCC[C@@H](O)CC(=O)O[C@H](CCCCCCC)CC(=O)[O-]

The same reaction in each source database:
- Rhea 55592: 2 (3R)-hydroxydecanoyl-[ACP] + H2O = (3R)-3-[(3R)-3-hydroxydecanoyloxy]decanoate + 2 holo-[ACP] + H(+)
